Lazertinib mesylate (USAN)
KEGG drug D12245
Also called: Lazertinib mesilate hydrate (JAN); Lazcluze (TN)

## Properties
- Formula: C30H34N8O3. CH4SO3. H2O
- Exact mass: 668.2741
- Mol weight: 668.77

## Efficacy
- Antineoplastic, Receptor tyrosine kinase inhibitor

## Diseases
- Non-small cell lung cancer (EGFR exon 19 deletions or exon 21 (L858R) substitution mutated)

## Targets
- EGFR* [HSA_VAR:1956v2]

## Pathways of the targets
- EGFR tyrosine kinase inhibitor resistance (hsa01521)
- MAPK signaling pathway (hsa04010)
- ErbB signaling pathway (hsa04012)
- Pathways in cancer (hsa05200)

## Networks
- Non-small cell lung cancer (nt06266)

## Metabolism
- Enzyme: CYP3A4

## Class
- Antineoplastic
- DG01918  Tyrosine kinase inhibitor
- DG01917  Receptor tyrosine kinase inhibitor
- DG03162  EGFR inhibitor
- Metabolizing enzyme substrate
- DG01633  CYP3A/CYP3A4 substrate
- DG02913  CYP3A4 substrate

## Classification
- Anatomical Therapeutic Chemical (ATC) classification > L ANTINEOPLASTIC AND IMMUNOMODULATING AGENTS > L01 ANTINEOPLASTIC AGENTS > L01E PROTEIN KINASE INHIBITORS > L01EB Epidermal growth factor receptor (EGFR) tyrosine kinase inhibitors > L01EB09 Lazertinib
- Therapeutic category of drugs in Japan > 4  Agents affecting cellular function > 42  Antineoplastics > 429  Miscellaneous > 4291  Other Antitumors
- Drug groups > Antineoplastic > DG01918  Tyrosine kinase inhibitor > DG01917  Receptor tyrosine kinase inhibitor > DG03162  EGFR inhibitor > DG03205  Lazertinib
- Drug groups > Metabolizing enzyme substrate > DG01633  CYP3A/CYP3A4 substrate > DG02913  CYP3A4 substrate > DG03205  Lazertinib
- Target-based classification of drugs > Protein kinases > Receptor tyrosine kinases (RTK) > EGFR family > EGFR* [HSA_VAR:1956v2]
- New drug approvals in the USA [br08319.html] > New molecular entities and new therapeutic biological products
- New drug approvals in Europe [br08329.html] > European public assessment reports (EPAR) authorised medicine
- New drug approvals in Japan [br08318.html] > Drugs with new active ingredients
- New drug approvals in the USA, Europe and Japan [br08328.html] > Approval dates by FDA, EMA and PMDA
- Drug metabolizing enzymes and transporters [br08309.html] > Drug metabolizing enzymes
- Pharmacogenomic biomarkers [br08341.html] > Somatic variations in targeted cancer therapies

## Comment
- Therapeutic category: 4291
- ATC code: L01EB09
- Chemical structure group: DG03205
- Product (DG03205): D12245<JP/US>

## Cross-references
- CAS: 2411549-88-5
- PubChem: 497620658
